Decreased, size of the ovarian reserve leads to Premature ovarian Insufficiency
Key event relationship 3483, AOP-Wiki
Upstream event: Decreased, size of the ovarian reserve
Downstream event: Premature ovarian Insufficiency

Taxa (evidence): mouse (high), rat (moderate), human (moderate)
Life stages: Perinatal (low), Adult (moderate)
Sex: Female (high)

Part of:
- Aryl hydrocarbon Receptor (AHR) activation causes Premature Ovarian Insufficiency via Bax mediated apoptosis (AOP 563)

Description:
Ovarian Reserve refers to the quantity and quality of a woman’s remaining pool of primordial and growing follicles in the ovaries that are capable of developing into mature, fertilizable oocytes. It reflects the reproductive potential of the ovaries and their capacity to support normal endocrine function, ovulation, and fertility. Ovarian reserve naturally declines with age, but can also be diminished prematurely due to genetic, autoimmune, environmental, or iatrogenic factors.This KER describes how the depletion of the ovarian reserve leads to primary ovarian insufficiency (POI). The ovarian reserve, which consists of primordial and primary follicles, is essential for maintaining regular ovarian function. When this reserve is reduced, whether through natural aging or external environmental factors, ovarian failure can occur.

Evidence collection:
A targeted literature search was conducted using PubMed, Google Scholar, ResearchGate and ScienceDirect , with keywords: “ovarian reserve,” “primordial follicle loss,” “premature ovarian insufficiency,” “premature ovarian failure”, “PAHs,”, “follicular apoptosis,” “environmental pollutants and POI”.
Inclusion focused on animal and human studies linking environmental or chemical exposure to depletion of ovarian reserve and onset of POI, using validated biomarkers (AMH, FSH, AFC). Studies were prioritized based on mechanistic relevance, and quality of methods (e.g., ELISA, histology, IHC).
Only peer-reviewed data showing direct causality or correlation between decreased ovarian reserve and POI progression were included. Epidemiological studies were considered where experimental evidence aligned.

Biological plausibility:
Ovarian reserve refers to the pool of functional primordial and growing follicles within the ovaries that are critical for maintaining normal ovarian function, including steroid hormone production and the release of mature oocytes necessary for reproduction. The quantity and quality of this follicular pool directly determine the ovary's ability to sustain regular menstrual cycles, ovulation, and endocrine balance. As the ovarian reserve declines—either due to natural aging, environmental insults, or pathological factors—follicular depletion disrupts hormonal feedback mechanisms, leading to elevated FSH, reduced estrogen, irregular or absent menstruation, and ultimately, the loss of fertility. These changes are hallmark features of premature ovarian insufficiency (POI). Therefore, the progression from decreased ovarian reserve to POI is biologically plausible and consistent with current understanding of ovarian physiology (15-21).

Empirical evidence:
- Perinatal exposure to PAHs such as 7,12-dimethylbenz(a)anthracene and benzo[a]pyrene (BaP)accelerates primordial follicle loss, leading to ovarian pool depletion and premature ovarian insufficiency (1).
- Prenatal and postnatal exposure to diesel exhaust (PAH chemicals) significantly reduces primordial and primary follicular pools, impairing future reproductive capacity (2,3).
- A cross-sectional study of 31,575 women from the NHANES dataset (1999–2008) showed that exposure to endocrine-disrupting chemicals (EDCs), including nine PCBs, three pesticides, one furan, and two phthalates, was significantly associated with an earlier onset of menopause (by 1.9–3.8 years), even after adjusting for confounders such as age, race, smoking, and BMI (4).
- Studies confirm that PAHs, particularly those with coplanar structures, activate the Aryl Hydrocarbon Receptor (AhR), leading to granulosa cell and oocyte apoptosis, which reduces the ovarian reserve and triggers early menopause or POI (5).
- Direct Evidence of Follicular Depletion between AhR activation, apoptosis, and follicular loss has been consistently observed across rodent studies due to (e.g., Matikainen T.) PAH chemicals significantly reduces the primordial follicle pool in experimental settings, directly impacting reproductive capacity (6).
- Evidence demonstrates a dose-response relationship, with higher PAH exposure correlating with faster follicular depletion and earlier onset of ovarian dysfunction.
- Cumulative smoking exposure accelerates ovarian aging; women with 11–15 pack-years of smoking exhibit a 4.35-fold increased risk of premature menopause, while those with >15 years of smoking experience ovarian failure 4–6 years earlier than non-smokers (7).
- DMBA exposure (50 mg/kg) results in measurable follicular depletion within 5–6 days, establishing a clear dose-response relationship between toxicant exposure and ovarian damage.
- Subchronic TBT exposure (500 ng/kg/day for 12 days) induces ovarian dysfunction, while chronic exposure for over 30 days leads to irreversible follicular loss, mimicking natural POI but at an accelerated rate (8).
- Women who smoke for more than 15 years exhibit a 15.58-fold increased risk of premature menopause, with every 5 years of smoking leading to an approximate 0.3 ng/mL reduction in AMH. Similarly, exposure to environmental toxins such as 7,12-Dimethylbenz[a]anthracene (DMBA), Tributyltin (TBT), and 4-Vinylcyclohexene Diepoxide (VCD) causes accelerated follicular atresia. Chronic exposure over 30 days results in irreversible ovarian damage, mimicking POI in rodent studies (9).

Uncertainties and inconsistencies:
Not all individuals with a reduced ovarian reserve develop POI, suggesting the involvement of compensatory mechanisms or genetic resilience. Some women experience ovarian failure at different rates despite similar environmental exposures, indicating individual variability. Although environmental pollutants like PAHs have been implicated in ovarian toxicity, the precise exposure levels required to trigger significant ovarian reserve depletion are not well-defined. Human studies linking environmental pollutants to early menopause must account for factors such as smoking, lifestyle, diet, and genetic predisposition, which can independently influence ovarian aging. Co-exposure to multiple endocrine-disrupting chemicals makes it challenging to isolate the specific effects of one toxicant. While apoptosis and oxidative stress are known contributors to follicular loss, other potential pathways, such as inflammatory responses and mitochondrial dysfunction, require further exploration.The exact molecular mechanisms linking AhR activation to ovarian follicle loss need further exploration specifically in human tissues.

Known modulating factors:
Other causes of POI, acting as modulating factors, include genetic mutations, autoimmune disorders, metabolic conditions, infections, and iatrogenic interventions other than environmental toxicants exposure.

Quantitative understanding:
Threshold Values for POI Diagnosis:
- AMH <0.5 ng/mL → Early POI risk
- AFC <5 follicles per ovary → Strong predictor of imminent ovarian failure
- FSH >20 IU/L → Transition from diminished ovarian reserve to POI
AMH and FSH levels can be measured on 2–3 of the menstrual cycle. Serum AMH measured using ELISA and chemiluminescence immunoassays, while FSH can be assessed via enzyme-linked fluorescence assay (ELFA) and chemiluminescence assay. Antral Follicle Count (AFC), transvaginal ultrasonography was performed using 4–10 MHz multifrequency probes (11-14).
-
Hormonal Biomarkers
- AMH Measurement: AMH levels are quantified using enzyme-linked immunosorbent assay (ELISA), which provides sensitivity in detecting early ovarian decline.
- FSH & Estradiol Levels: These are measured using chemiluminescent immunoassay (CLIA) to track hormonal changes as ovarian reserve diminishes.
-
Ovarian Follicle Analysis
- Antral Follicle Count (AFC): Assessed via transvaginal ultrasound (TVUS) to evaluate the number of small follicles remaining in the ovaries, correlating with AMH levels.
- Histological Follicle Counting: Ovarian sections are stained with hematoxylin and eosin (H&E), allowing precise quantification of follicle numbers across developmental stages.
-
Gene and Protein Expression Analysis
- mRNA Quantification: Northern blot analysis confirms Bax mRNA elevation post-DMBA exposure, indicating apoptotic pathways contributing to follicular depletion.
- Protein Localization: Immunohistochemical (IHC) staining detects Bax protein accumulation in primordial and primary oocytes, confirming early ovarian damage in chemically exposed mice.

Response-response relationship:
Greater depletion of ovarian reserve biomarkers corresponds with higher probability and severity of POI manifestation, though an exact model or BMD (benchmark dose) is not established.

Time scale:
The transition from decreased ovarian reserve to POI follows a progressive timeline spanning several years, with distinct pre-POI and early POI phases, with AMH declining 1–3 years before FSH elevation. FSH levels (10–20 IU/L) and AFC reduction (<5 follicles) occur 2–4 years before clinical POI onset, marking a critical window for early detection. In cases of environmental and chemical-induced ovarian toxicity, progression occurs on a much faster timescale. Acute DMBA exposure (50 mg/kg) depletes follicles within 5–6 days, while subchronic TBT exposure (500 ng/kg/day) disrupts ovarian function within 2–4 weeks. Chronic toxicant exposure (>30 days) leads to irreversible follicular depletion, mimicking natural POI but at an accelerated rate. Similarly, smokers experience POI 4–6 years earlier than non-smokers, reinforcing the role of lifestyle and environmental factors in ovarian aging.

Taxonomic applicability:
This KER applies primarily to female mammals, with the strongest evidence derived from rodent, human clinical and epidemiological studies. The mechanistic basis of ovarian reserve depletion and subsequent POI is well-conserved across rodents and non-human primates, as demonstrated in experimental models of chemically induced ovarian toxicity. However, interspecies differences in ovarian physiology, follicular dynamics, and hormonal regulation may affect the exact timeline and severity of POI onset. The KER is not applicable to males, as ovarian reserve is a female-specific physiological parameter. Additionally, species with prolonged reproductive longevity or alternative mechanisms of ovarian maintenance may exhibit variations in response.

References:
- Ye X, Pan W, Li C, Ma X, Yin S, Zhou J, Liu J. Exposure to polycyclic aromatic hydrocarbons and risk for premature ovarian failure and reproductive hormones imbalance. J Environ Sci (China). 2020;91:1-9.
- Ogliari KS, Lichtenfels AJ, de Marchi MR, Ferreira AT, Dolhnikoff M, Saldiva PH. Intrauterine exposure to diesel exhaust diminishes adult ovarian reserve. Fertil Steril. 2013;99(6):1681-8.
- Anderson RA, McIlwain L, Coutts S, Kinnell HL, Fowler PA, Childs AJ. Activation of the aryl hydrocarbon receptor by a component of cigarette smoke reduces germ cell proliferation in the human fetal ovary. Mol Hum Reprod. 2014;20(1):42-8.
- Vabre P, Gatimel N, Moreau J, Gayrard V, Picard-Hagen N, Parinaud J, Leandri RD. Environmental pollutants, a possible etiology for premature ovarian insufficiency: a narrative review of animal and human data. Environ Health. 2017;16(1):37.
- Morita Y, Tsutsumi O, Taketani Y. Regulatory mechanisms of female germ cell apoptosis during embryonic development. Endocr J. 2001;48(3):289-301.
- Matikainen T, Perez GI, Jurisicova A, Pru JK, Schlezinger JJ, Ryu HY, et al. Aromatic hydrocarbon receptor-driven Bax gene expression is required for premature ovarian failure caused by biohazardous environmental chemicals. Nat Genet. 2001;28(4):355-60.
- Zhu D, Chung HF, Pandeya N, Dobson AJ, Cade JE, Greenwood DC, et al. Relationships between intensity, duration, cumulative dose, and timing of smoking with age at menopause: A pooled analysis of individual data from 17 observational studies. PLoS Med. 2018;15(11):e1002704.
- Sarmento IV, Merlo E, Meyrelles SS, Vasquez EC, Warner GR, Gonsioroski A, et al. Subchronic and Low Dose of Tributyltin Exposure Leads to Reduced Ovarian Reserve, Reduced Uterine Gland Number, and Other Reproductive Irregularities in Female Mice. Toxicol Sci. 2020;176(1):74-85.
- Jiao X, Meng T, Zhai Y, Zhao L, Luo W, Liu P, Qin Y. Ovarian Reserve Markers in Premature Ovarian Insufficiency: Within Different Clinical Stages and Different Etiologies. Front Endocrinol (Lausanne). 2021;12:601752.
- Hoyer PB, Sipes IG. Assessment of follicle destruction in chemical-induced ovarian toxicity. Annu Rev Pharmacol Toxicol. 1996;36:307-31.
- Jaiswar SP, Natu SM, Sujata, Sankhwar PL, Manjari G. Prediction of Poor Ovarian response by Biochemical and Biophysical Markers: A Logistic Regression Model. J Obstet Gynaecol India. 2015;65(6):411-6.
- Huang Y, Kuang X, Jiangzhou H, Li M, Yang D, Lai D. Using anti-Müllerian hormone to predict premature ovarian insufficiency: a retrospective cross-sectional study. Front Endocrinol (Lausanne). 2024;15:1454802.
- Barbakadze L, Kristesashvili J, Khonelidze N, Tsagareishvili G. The correlations of anti-mullerian hormone, follicle-stimulating hormone and antral follicle count in different age groups of infertile women. Int J Fertil Steril. 2015;8(4):393-8.
- Ahmeid M, Khalil M, Algburi F, Alobaidi A. The Predictive Value of Serum Progesterone and Estrogen Recepters as Diagnostic Tool for Premature Ovarian Failure. Medico-Legal Update. 2021;21:481-5.
- Zhang H, Yan J. Environment and female reproductive health: Springer; 2021.
- Jiang, D.; Meng, F. Cases Study on the Management of Diminished Ovarian Reserve (DOR) and Premature Ovarian Insufficiency (POI) with Traditional Chinese Medicine (TCM). J. Obes. Diabetes 2022
- Cui J, Wang Y. Premature ovarian insufficiency: a review on the role of tobacco smoke, its clinical harm, and treatment. J Ovarian Res. 2024;17(1):8.
- Vabre P, Gatimel N, Moreau J, Gayrard V, Picard-Hagen N, Parinaud J, Leandri RD. Environmental pollutants, a possible etiology for premature ovarian insufficiency: a narrative review of animal and human data. Environ Health. 2017;16(1):37.
- Liu B, Liu Y, Li S, Chen P, Zhang J, Feng L. Depletion of placental brain-derived neurotrophic factor (BDNF) is attributed to premature ovarian insufficiency (POI) in mice offspring. Journal of Ovarian Research. 2024;17(1):141.
- Nelson LM. Clinical practice. Primary ovarian insufficiency. N Engl J Med. 2009;360(6):606-14.
- Adiga P, Marconi N, N R, Vitthala S. Effect of intra-ovarian injection of platelet-rich plasma on the patients with a poor ovarian response (POR) or premature ovarian insufficiency (POI): a systematic review and meta-analysis. Middle East Fertility Society Journal. 2024;29.